Beta Oxidation of Very Long Chain Fatty Acids (SMP0000052, PW000161)

Organism: Homo sapiens
Category: Metabolite Pathway / Metabolic

Reactions and transport:
1. Adenosine triphosphate + Tetracosanoic acid + Coenzyme A => Adenosine diphosphate + Tetracosanoyl-CoA; catalysed by Long-chain-fatty-acid--CoA ligase 1 (ACSL1); EC 6.2.1.3; in Cytosol
2. Transport: Tetracosanoyl-CoA [Cytosol] => Tetracosanoyl-CoA [Peroxisome]; transporter: ATP-binding cassette sub-family D (ABCD1, ABCD2)
3. Adenosine triphosphate + Hexacosanoic acid + Coenzyme A => Adenosine diphosphate + Hexacosanoyl-CoA; catalysed by Long-chain-fatty-acid--CoA ligase 1 (ACSL1); EC 6.2.1.3; in Cytosol
4. Transport: Hexacosanoyl-CoA [Cytosol] => Hexacosanoyl-CoA [Peroxisome]; transporter: ATP-binding cassette sub-family D (ABCD1, ABCD2)
5. Transport: Dodecanoic acid [Peroxisome] => Dodecanoic acid [Cytosol]; transporter: Peroxisomal membrane protein 11C (PEX11G)
6. Transport: Dodecanoic acid [Cytosol] => Dodecanoic acid [Mitochondrion]; transporter: Mitochondrial carnitine/acylcarnitine carrier protein (SLC25A20)
7. Coenzyme A + Dodecanoic acid => Lauroyl-CoA + L-Carnitine; catalysed by Carnitine O-palmitoyltransferase 2, mitochondrial (CPT2); EC 2.3.1.21; in Cytosol
8. Lauroyl-CoA => Coenzyme A + Dodecanoic acid; catalysed by Peroxisomal carnitine O-octanoyltransferase (CROT); EC 2.3.1.137; in Peroxisome
9. L-Acetylcarnitine + L-Carnitine => Coenzyme A + Acetyl-CoA; catalysed by Carnitine O-acetyltransferase (CRAT); EC 2.3.1.7; in Mitochondrion
10. L-Carnitine + Acetyl-CoA => Coenzyme A + L-Acetylcarnitine; catalysed by Carnitine O-acetyltransferase (CRAT); EC 2.3.1.7; in Peroxisome
11. Transport: L-Acetylcarnitine [Cytosol] => L-Acetylcarnitine [Mitochondrial Matrix]; transporter: Mitochondrial carnitine/acylcarnitine carrier protein (SLC25A20)
12. Transport: L-Acetylcarnitine [Peroxisome] => L-Acetylcarnitine [Cytosol]; transporter: Peroxisomal membrane protein (PEX14, PEX13)

Linked pathways:
Beta oxidation via Tetracosanoyl-CoA, Acetyl-CoA, Tetradecanoyl-CoA; Beta oxidation via Hexacosanoyl-CoA, Lauroyl-CoA, Acetyl-CoA; Beta oxidation via Lauroyl-CoA, Acetyl-CoA

Proteins:
ATP-binding cassette sub-family D member 1 (ABCD1, P33897); ATP-binding cassette sub-family D member 2 (ABCD2, Q9UBJ2); Peroxisomal membrane protein PEX13 (PEX13, Q92968); Peroxisomal membrane protein PEX14 (PEX14, O75381); Carnitine O-acetyltransferase (CRAT, P43155); Peroxisomal membrane protein 11C (PEX11G, Q96HA9); Mitochondrial carnitine/acylcarnitine carrier protein (SLC25A20, O43772); Carnitine O-palmitoyltransferase 2, mitochondrial (CPT2, P23786); Long-chain-fatty-acid--CoA ligase 1 (ACSL1, P33121); Peroxisomal carnitine O-octanoyltransferase (CROT, Q9UKG9)

Metabolites:
Acetyl-CoA; Adenosine diphosphate; Adenosine triphosphate; Coenzyme A; Dodecanoic acid; Hexacosanoic acid; Hexacosanoyl-CoA; L-Acetylcarnitine; L-Carnitine; Lauroyl-CoA; Tetracosanoic acid; Tetracosanoyl-CoA; Tetradecanoyl-CoA

Summary:
The degradation of fatty acids occurs is many ways, but for the most part in most species it occurs mainly through the beta-oxidation cycle. Take mammals for example, in this subset of species we find that beta-oxidation takes place not only in mitochondria, but in peroxisomes as well. In contrast, it tends to be the case that in plants and fungi beta-oxidation is only seen in peroxisomes. The reason the beta-oxidation cycle is found to occur in both mitochondria and peroxisomes in mammals is thought to be that extremely long chain fatty acids will in fact undergo oxidation in both locations, an initial or first oxidation in peroxisomes and second oxidation in the mitochondria. There is however a difference between the oxidation cycle which occurs in both these organelles. Namely, that the oxidation undergone in peroxisomes does not have any coupling to ATP synthesis, unlike the corresponding oxidation which occurs in the mitochondria. We find rather that electrons are passed to molecules of oxygen, which produces hydrogen peroxide. Moreover, there is an enzyme which is found only peroxisomes which ties into this process. It can turn hydrogen peroxide back into water and oxygen and is catalase. To expound further the differences between the oxidation cycle found in the peroxisomes and the mitchondria consider the following three key differences. One, in the peroxisome the beta-oxidation cycle takes as a necessary input a special enzyme called, peroxisomal carnitine acyltransferase, which is needed to move an activated acyl group from outside the peroxisome to inside it. In mitochondrial oxidation similar but different enzymes are used called carnitine acyltransferase I and II. Difference number two is that oxidation in the peroxisome commences with catalysis induced by an enzyme called acyl CoA oxidase. Also, it should be noted that another enzyme called beta-ketothiolase which aids in peroxisomal beta-oxidation has a substrate specificity which differs from that of the mitochondrial beta-ketothiolase. Turning now to how the oxidation cycle function in mitochondria, note that the mitochondrial beta-oxidation pathway is composed of four repeating reactions that take place with each fatty acid molecule. The oxidation of fatty acid chains is a process of progress through repetition. With each turn of the cycle two carbons are removed from the fatty acid chain and the energy of the chemical bonds once housed by the molecule is captured by the reduced energy carriers NADH and FADH2. Acetyl-CoA is created in this 4 step reaction beta-oxidation process and is sent to the TCA cycle. Once inside the TCA cycle, the process of oxidation continues until even the acetyl-CoA is oxidized to CO2. More NADH and FADH2 result.

References:
PMID 444549, PMID 15466478, PMID 10407780, PMID 10051453, PMID 11673457, PMID 10527927, PMID 1607358, PMID 8584017